xylem , root
Arabidopsis thaliana, GreenCells

Tissue: root

Published markers (1):
- IRX9 (Nucleotide-diphospho-sugar transferases superfamily protein): IRX9; https://doi.org/10.1016/j.molp.2019.04.004
